Curated chemical-gene interactions, Comparative Toxicogenomics Database
Organism: Homo sapiens

Interactions in context:
- the compound inhibits the reaction [erastin results in decreased expression of PECAM1 mRNA] (PMID 38727095)
- the compound inhibits the reaction [erastin results in decreased expression of VEGFA mRNA] (PMID 38727095)
- the compound inhibits the reaction [erastin results in decreased expression of VWF mRNA] (PMID 38727095)

Effects on cell and tissue processes:
- the compound inhibits the reaction [erastin results in increased angiogenesis], in Human Umbilical Vein Endothelial Cells (PMID 38727095)
- the compound inhibits the reaction [erastin results in increased cell chemotaxis], in Human Umbilical Vein Endothelial Cells (PMID 38727095)
- the compound inhibits the reaction [erastin results in decreased cell population proliferation], in Human Umbilical Vein Endothelial Cells (PMID 38727095)
- the compound inhibits the reaction [erastin results in decreased cellular metabolic process], in Human Umbilical Vein Endothelial Cells (PMID 38727095)
- the compound inhibits the reaction [erastin results in decreased wound healing, spreading of cells], in Human Umbilical Vein Endothelial Cells (PMID 38727095)

Compound: picein (MeSH C050880)
